Organism: Mus musculus

Receptors in cell-cell communication lists:
1. Acvr1 (Activin receptor type-1): listed by Baccin 2020, Cain 2020, CellTalkDB, LIANA mouse consensus, NicheNet v1, OmniPath ligrecextra, Skelly 2018, Yuzwa 2016; predicted; Cytokine; secreted ligand; curators' verdict: not expressed; PMID 8702914
2. Acvr2a (Activin receptor type-2A): listed by Baccin 2020, Cain 2020, CellTalkDB, ConnectomeDB2025, NicheNet v1, OmniPath ligrecextra, Skelly 2018, Yuzwa 2016; inferred from the human pair; stimulation; Cytokine; secreted ligand; curators' verdict: not expressed; PMID 9125848, 8702914
3. Acvr2b (Activin receptor type-2B): listed by Baccin 2020, Cain 2020, CellTalkDB, ConnectomeDB2025, NicheNet v1, OmniPath ligrecextra, Skelly 2018, Yuzwa 2016; inferred from the human pair; predicted; stimulation; Cytokine; secreted ligand; curators' verdict: not expressed; PMID 9125848, 19735544, 8702914, 16446785, 23331499
4. Bmpr1b (Bone morphogenetic protein receptor type-1B): listed by Baccin 2020, Cain 2020, CellTalkDB, ConnectomeDB2025, NicheNet v1, OmniPath ligrecextra, Skelly 2018, Yuzwa 2016; stimulation; Cytokine; secreted ligand; curators' verdict: not expressed; PMID 10631181, 25758993, 9125848, 11282024, 15569154, 19735544, 19956691, 8702914, 19229295, 16127465, 15890363, 9525338
5. Bmpr2 (Bone morphogenetic protein receptor type-2): listed by Baccin 2020, Cain 2020, CellTalkDB, ConnectomeDB2025, NicheNet v1, OmniPath ligrecextra, Skelly 2018, Yuzwa 2016; inferred from the human pair; stimulation; Cytokine; secreted ligand; curators' verdict: not expressed; PMID 2417380, 9125848, 8702914, 9525338, 18342887, 19229295, 16446785, 23180781, 23331499
6. Bmpr1a (Bone morphogenetic protein receptor type-1A): listed by Baccin 2020, Cain 2020, ConnectomeDB2025, NicheNet v1, OmniPath ligrecextra, Skelly 2018, Yuzwa 2016; inferred from the human pair; stimulation; Cytokine; secreted ligand; curators' verdict: not expressed; PMID 19956691, 9525338, 19229295, 16127465, 11282024, 26385096, 21543859
7. Ror2 (Tyrosine-protein kinase transmembrane receptor ROR2): listed by Baccin 2020, CellTalkDB, ConnectomeDB2025, LIANA mouse consensus, NicheNet v1, OmniPath ligrecextra, Skelly 2018; stimulation; Cytokine; secreted ligand; curators' verdict: not expressed; PMID 15569154
8. Bmpr1a+Bmpr2: listed by CellChatDB v2, LIANA mouse consensus; BMP signalling; secreted signaling; KEGG: mmu04350; PMID 26893264
9. Bmpr1b+Bmpr2: listed by CellChatDB v2, LIANA mouse consensus; BMP signalling; secreted signaling; KEGG: mmu04350; PMID 26893264
10. Acvr2a+Bmpr1a: listed by LIANA mouse consensus
11. Acvr2a+Bmpr1b: listed by LIANA mouse consensus
12. Acvr2b+Bmpr1a: listed by LIANA mouse consensus
13. Acvr2b+Bmpr1b: listed by LIANA mouse consensus
14. Bmpr1a+Acvr2a: listed by CellChatDB v2; BMP signalling; secreted signaling; KEGG: mmu04350; PMID 26893264
15. Bmpr1a+Acvr2b: listed by CellChatDB v2; BMP signalling; secreted signaling; KEGG: mmu04350; PMID 26893264
16. Bmpr1b+Acvr2a: listed by CellChatDB v2; BMP signalling; secreted signaling; KEGG: mmu04350; PMID 26893264
17. Bmpr1b+Acvr2b: listed by CellChatDB v2; BMP signalling; secreted signaling; KEGG: mmu04350; PMID 26893264
18. Rora (Nuclear receptor ROR-alpha): listed by Cain 2020

Ligand: Gdf5
Protein name: Growth/differentiation factor 5